A biochemical reaction

Equation:
5-Methylbarbiturate + 2 H2O <=> Methylmalonate + Urea

Compounds:
  H2O (C00001, H2O)
  Urea (C00086, CH4N2O)
  Methylmalonate (C02170, C4H6O4)
  5-Methylbarbiturate (C05281, C5H6N2O3)

Substrate-product pairs:
  Urea / 5-Methylbarbiturate (RC02131)
  Methylmalonate / 5-Methylbarbiturate (RC02132)

This reaction is 5-methylbarbiturate amidohydrolase.
KEGG reaction R03870

Enzymes:
  barbiturase (EC 3.5.2.1)
